# ent-kaur-16-en-19-oate,[reduced NADPH---hemoprotein reductase]:oxygen oxidoreductase (hydroxylating)
KEGG reaction R10067

Equation
Kaur-16-en-18-oic acid + 3 [Reduced NADPH---hemoprotein reductase] + 3 Oxygen <=> Gibberellin A12 + 3 [Oxidized NADPH---hemoprotein reductase] + 4 H2O

Compounds
* H2O (C00001, H2O)
* Oxygen (C00007, O2)
* [Reduced NADPH---hemoprotein reductase] (C03024)
* [Oxidized NADPH---hemoprotein reductase] (C03161)
* Gibberellin A12 (C11857, C20H28O4)
* Kaur-16-en-18-oic acid (C11874, C20H30O2)

Substrate-product pairs
* Gibberellin A12 / Kaur-16-en-18-oic acid (RC03041)

Enzymes
* ent-kaurenoic acid monooxygenase (EC 1.14.14.107)
* Transferred to 1.14.14.107 (EC 1.14.13.79)

Orthologs
* ent-kaurenoic acid monooxygenase (KAO, CYP88A, K04123): Arabidopsis CYP88A3, KAO2

Comment
* three-step reaction (see R06294+R06295+R06297)

Cross-references
* RHEA: 33222
